benzoyl-CoA 2,3-epoxidase
EC 1.14.13.208
Class: Oxidoreductases > Acting on paired donors, with incorporation or reduction of molecular oxygen > With NADH or NADPH as one donor, and incorporation of one atom of oxygen into the other donor
Systematic name: benzoyl-CoA,NADPH:oxygen oxidoreductase (2,3-epoxydizing)
Also called: benzoyl-CoA dioxygenase/reductase (incorrect); BoxBA; BoxA/BoxB system; benzoyl-CoA 2,3-dioxygenase (incorrect)

Reaction:
benzoyl-CoA + NADPH + H+ + O2 = 2,3-epoxy-2,3-dihydrobenzoyl-CoA + NADP+ + H2O

Reactions in KEGG:
Benzoyl-CoA + NADPH + H+ + Oxygen <=> 2,3-Epoxy-2,3-dihydrobenzoyl-CoA + NADP+ + H2O (R09555)

Substrates:
benzoyl-CoA; NADPH; H+; O2

Products:
2,3-epoxy-2,3-dihydrobenzoyl-CoA; NADP+; H2O

Pathways:
Benzoate degradation (map00362)
Microbial metabolism in diverse environments (map01120)

Comment:
The enzyme is involved in aerobic benzoate metabolism in Azoarcus evansii. BoxB functions as the oxygenase part of benzoyl-CoA oxygenase in conjunction with BoxA, the reductase component, which upon binding of benzoyl-CoA, transfers two electrons to the ring in the course of monooxygenation. BoxA is a homodimeric 46 kDa iron-sulfur-flavoprotein (FAD), BoxB is a monomeric iron-protein [1].

Orthologs:
benzoyl-CoA 2,3-epoxidase subunit B (boxB, K15512)
benzoyl-CoA 2,3-epoxidase subunit A (boxA, K15511)

History:
EC 1.14.13.208 created 2010 as EC 1.14.12.21, transferred 2015 to EC 1.14.13.208

References:
Zaar A et al. New enzymes involved in aerobic benzoate metabolism in Azoarcus evansii. Mol Microbiol 54:223-38 (2004) PMID:15458418
Gescher J et al. Genes coding for a new pathway of aerobic benzoate metabolism in Azoarcus evansii. J Bacteriol 184:6301-15 (2002) PMID:12399500
Mohamed ME et al. Reinvestigation of a new type of aerobic benzoate metabolism in the proteobacterium Azoarcus evansii. J Bacteriol 183:1899-908 (2001) PMID:11222587
Rather LJ et al. Coenzyme A-dependent aerobic metabolism of benzoate via epoxide formation. J Biol Chem 285:20615-24 (2010) PMID:20452977
